# The Uncharacterized Archaeal/Bacterial 8 TMS Protein-15 (UABP15) Family (TC 9.B.404)

Transporter Classification Database family. Class 9: Incompletely Characterized Transport Systems; subclass 9.B: Putative transport proteins.

The Uncharacterized Archaeal/Bacterial 8 TMS Protein-15 (UABP15) Family

These proteins are generally of abou 300 - 340 aas in length and have 8 TMSs in an apparent 3 + 2 + 3 TMS arrangement.